Pathway figure: Inhibition of the pentose phosphate pathway by dichloroacetate unravels a missing link between aerobic glycolysis and cancer cell proliferation
Paper: Inhibition of the pentose phosphate pathway by dichloroacetate unravels a missing link between aerobic glycolysis and cancer cell proliferation. Géraldine De Preter, et al. Oncotarget. 2016 Jan 19;7(3):2910-2920. PMC4823080, F6

Caption: Highly glycolytic cancer cells exhibiting a Warburg phenotype ferment large amounts of glucose into lactate even in the presence of oxygen. This phenomenon allows rapid ATP production and provides precursors for biosynthetic processes promoting cell proliferation. By alleviating PDH inhibition by PDK, DCA fosters the conversion of pyruvate into acetyl-CoA and activates mitochondrial respiration. The consequent allosteric inhibition of glycolysis by ATP reduces glucose consumption and glycolytic intermediates levels, thereby decreasing the flux of the pentose phosphate pathway along with cellular proliferation. PDH, Pyruvate Dehydrogenase. PDK, Pyruvate Dehydrogenase Kinase. G6P, Glucose-6-phosphate. NAD, Nicotinamide Adenine Dinucleotide. NADP, Nicotinamide Adenine Dinucleotide Phosphate. Glut, Glucose Transporter. MCT4, Monocarboxylate Transporter 4.
